Source: MetaCyc pathway diagram

Processes:
1. H2O + phosphoenolpyruvate + D-erythrose 4-phosphate <=> phosphate + 3-deoxy-D-arabino-heptulosonate 7-phosphate
   catalysed by: AroF (inhibited by tyr, phosphate, 3-deoxy-D-arabino-heptulosonate 7-phosphate); AroA (needs or is activated by Co2+, Cd2+) (inhibited by prephenate, 3-bromopyruvate, p-hydroxymercuribenzoate, Cu2+, chorismate); AroH (needs or is activated by Fe2+) (inhibited by trp); AroG (needs or is activated by Fe2+) (inhibited by L-dihydrophenylalanine, 3-propylphosphoenolpyruvate, phe, 3-methylphosphoenolpyruvate, 2-phospho-D-glycerate, 2,3-diphospho-D-glycerate, β-2-thienyl-D,L-Alanine, ala)
2. 3-deoxy-D-arabino-heptulosonate 7-phosphate => phosphate + 3-dehydroquinate
   catalysed by: pentafunctional AROM polypeptide; AroB (needs or is activated by NAD+, Co2+, Zn2+) (inhibited by β-(2,6-anhydro-3-deoxy-D-arabino-heptulopyranosid)onate 7-phosphate, NAD+, a oxygen substituted quinate, DAHP-o-methyl glycoside, 3-deoxy-D-arabino-heptulosonate 7-phosphate, α-(2,6-anhydro-3-deoxy-D-arabino-heptulopyranosid)onate 7-phosphate, α-(2,6-anhydro-3-deoxy-D-arabino-heptulopyranosid)onate 7-phosphonate); AroB (needs or is activated by Mn2+, NAD+) (inhibited by NADH, Cd2+, Cu2+)
3. 3-dehydroquinate <=> H2O + 3-dehydroshikimate
   catalysed by: AroD; QuiB; QsuC; AroC; AroD (inhibited by acetate, chloride, diethylpyrocarbonate, succinate, sodium tetrahydridoborate, 3-dehydroquinate); AroQ; shikimate dehydrogenase [chloroplast]; periplasmic dehydroquinate dehydratase; pentafunctional AROM polypeptide
4. 3-dehydroshikimate + H+ + NADPH <=> shikimate + NADP+
   catalysed by: shikimate dehydrogenase [chloroplast]; AroE; pentafunctional AROM polypeptide; AroD
5. 3-dehydroshikimate + NAD(P)H + H+ => shikimate + NAD(P)+
   catalysed by: YdiB
6. shikimate + ATP <=> ADP + shikimate 3-phosphate + H+
   catalysed by: AroI (needs or is activated by Mg2+) (inhibited by EDTA, p-hydroxymercuribenzoate, ADP, chorismate, shikimate 3-phosphate, prephenate); shikimate kinase; AroL; AroK; pentafunctional AROM polypeptide
7. shikimate 3-phosphate + phosphoenolpyruvate <=> 5-enolpyruvoyl-shikimate 3-phosphate + phosphate
   catalysed by: AroE (needs or is activated by K+, Rb+, ammonium, Li+, Na+, Cs+) (inhibited by glyphosate); pentafunctional AROM polypeptide; AroA (needs or is activated by phosphoenolpyruvate) (inhibited by 3-bromopyruvate, PLP, 5-enolpyruvoyl-shikimate 3-phosphate, glyphosate, pyruvate)
8. 5-enolpyruvoyl-shikimate 3-phosphate => chorismate + phosphate
   catalysed by: AroF; AroC (needs or is activated by FMNH2) (inhibited by (6R)-6-fluoro-5-enolpyruvoylshikimate 3-phosphate, (6S)-6-fluoro-5-enolpyruvoylshikimate 3-phosphate)
9. chorismate + gln <=> pyruvate + H+ + glu + anthranilate
   catalysed by: anthranilate synthase (TrpG, TrpE); anthranilate synthase (TrpGD, TrpE); anthranilate synthase (anthranilate synthase α subunit, anthranilate synthase β subunit); anthranilate synthase (TrpE, TrpG) (inhibited by trp); anthranilate synthase (TrpE, TrpD) (needs or is activated by Mg2+) (inhibited by 7-methyl-L-tryptophan, trp); PhnAB (PhnA, PhnB)
10. PRPP + anthranilate <=> N-(5-phosphoribosyl)-anthranilate + diphosphate
   catalysed by: TrpGD; TrpD
11. N-(5-phosphoribosyl)-anthranilate => 1-(o-carboxyphenylamino)-1'-deoxyribulose 5'-phosphate
   catalysed by: TrpF; TrpC
12. H+ + 1-(o-carboxyphenylamino)-1'-deoxyribulose 5'-phosphate => H2O + CO2 + (1S,2R)-1-C-(indol-3-yl)glycerol 3-phosphate
   catalysed by: TrpC (inhibited by 5-methylanthranilate, 3-methylanthranilate, rCdRP, 4-methylanthranilate, 5-fluoroanthranilate, anthranilate); TrpC; TrpC (inhibited by phosphate)
13. (1S,2R)-1-C-(indol-3-yl)glycerol 3-phosphate <=> indole + D-glyceraldehyde 3-phosphate
   catalysed by: BX1; TrpA; TrpA (inhibited by indolepropanol phosphate); IGL
14. ser + indole => trp + H2O
   catalysed by: TrpB2; TrpB; tryptophan synthase, beta subunit [plastid]; tryptophan synthase

The pathway described above is: superpathway of L-tryptophan biosynthesis

Identifier: PWY-6629
